A KEGG ortholog group

Functional classification
KEGG Orthology (KO) > Not Included in Pathway or Brite > Poorly characterized > Function unknown

The ortholog described above: uncharacterized protein
KEGG ortholog K06953

Cross-references
COG: COG1407
